Pathway figure: Pathways analysis on the set of genes contained in the SNP component
Paper: Genetic Determinants of Target and Novelty Related Event-related Potentials in the Auditory Oddball Response. Jingyu Liu, et al. Neuroimage. ;46(3):809-816. PMC2676714, F4
Text mining of the figure suggests these Homo sapiens genes: PIK3C3, MAPK3, TNF, MAPK1, MDH1, ABCB1, APOE

Caption: Pathways analysis on the set of genes contained in the SNP component. Nodes are the entities in the analysis list, including genes of interest and entities bridging them. A black edge represents a relationship between two nodes. Blue lines show the node’s involvement with a canonical pathway. Six canonical pathways were indentified to be most likely involved from Ingenuity pathway knowledge base.
